MNXR160804: Phosphatidylinositol-4-phosphate 5-phosphatase (20:5(5Z,8Z,11Z,14Z,17Z)/16:0)

Reaction: 1-Phosphatidyl-1D-myo-inositol 4,5-bisphosphate(20:5(5Z,8Z,11Z,14Z,17Z)/16:0) + H2O = 1-Phosphatidyl-1D-myo-inositol 4-phosphate(20:5(5Z,8Z,11Z,14Z,17Z)/16:0) + phosphate
Not balanced or not checked.
Compounds:
- 1-Phosphatidyl-1D-myo-inositol 4,5-bisphosphate(20:5(5Z,8Z,11Z,14Z,17Z)/16:0) (MNXM1093659; biggM:pail45p205n3160)
- H2O (WATER; mnx:WATER), H2O, charge 0, SMILES [H]O[H]
- 1-Phosphatidyl-1D-myo-inositol 4-phosphate(20:5(5Z,8Z,11Z,14Z,17Z)/16:0) (MNXM1093677; biggM:pail4p205n3160)
- phosphate (MNXM9; chebi:43474), HO4P, charge -2, SMILES [H]OP(=O)([O-])[O-]

The same reaction in each source database:
- BiGG PIP5P_EPA_PALM_c (Phosphatidylinositol-4-phosphate 5-phosphatase (20:5(5Z,8Z,11Z,14Z,17Z)/16:0)): Phosphate + 1-Phosphatidyl-1D-myo-inositol 4-phosphate(20:5(5Z,8Z,11Z,14Z,17Z)/16:0) = H2O H2O + 1-Phosphatidyl-1D-myo-inositol 4,5-bisphosphate(20:5(5Z,8Z,11Z,14Z,17Z)/16:0)
